ATOSA (Homo sapiens): relations recorded in Comparative Toxicogenomics Database
Pathway Commons computed the links between genes from records about chemicals. Many just mean that two genes share a chemical or a treatment in the cited papers.

ATOSA has its expression controlled by INS [PMID 28628672]; PIK3CA [PMID 20453058].
ATOSA is affected by 17beta-estradiol [PMID 31614463]; 17beta-hydroxy-5alpha-androstan-3-one [PMID 29581250]; 3-isobutyl-1-methyl-7H-xanthine [PMID 28628672]; 4,4'-sulfonyldiphenol [PMID 28628672]; Enterolactone [PMID 19167446]; Lactic Acid [PMID 30851411]; N(alpha)-methyl-L-tryptophan [PMID 31054353]; Resveratrol [PMID 19167446]; Rosiglitazone [PMID 25596134]; acrolein [PMID 32699268]; acrylamide [PMID 32763439]; aflatoxin B1 [PMID 21641981, 27153756]; alpha-pinene [PMID 32699268]; benzo[a]pyrene [PMID 21632981]; bis(2-chloroethyl) sulfide [PMID 25102026]; butanal [PMID 26079696]; cadmium atom [PMID 35301059]; chloroacetaldehyde [PMID 25596134]; cidofovir anhydrous [PMID 25596134]; cisplatin [PMID 25596134]; clodronic acid [PMID 25596134]; copper(II) sulfate [PMID 19549813]; coumestrol [PMID 19167446]; crocidolite asbestos [PMID 18687144]; cyclosporin A [PMID 21632981, 25562108, 25596134].
ATOSA is affected by dexamethasone [PMID 28628672]; dioxygen [PMID 25596134]; ifosfamide [PMID 25596134]; indometacin [PMID 28628672]; methylparaben [PMID 31745603]; naphthoquinone [PMID 23811387]; ozone [PMID 32699268, 35430440]; perfluorooctane-1-sulfonic acid [PMID 27153767]; potassium chromate [PMID 22714537]; silicon dioxide [PMID 25895662]; sodium arsenite [PMID 34032870]; trichostatin A [PMID 28542535]; urethane [PMID 28818685]; volatile organic compound [PMID 32699268]; zoledronic acid [PMID 25596134].